MNXR164625: linear primary-alkylsulfatase

Reaction: a primary alkyl sulfate ester + H2O = sulfate + an alcohol
Not balanced or not checked.
EC numbers: 3.1.6.21 (linear primary-alkylsulfatase)

The same reaction in each source database:
- MetaCyc RXN-20157: a primary alkyl sulfate ester + H2O => an alcohol + sulfate + H+
